Kinetic measurements of one enzymatic reaction
Bos taurus: enoyl-CoA hydratase (EC 4.2.1.17), ECHS1 (Q58DM8). Source: Enoyl coenzyme A hydratase (crotonase). Catalytic properties of crotonase and its possible regulatory role in fatty acid oxidation (PMID 5057465).
  - reverse direction; rate law Michaelis-Menten; pH 7.5, 25 °C; concentration(unknown compound) 2e-06 to 2e-05 mg/ml, Km(2-trans-Dodecenoyl-CoA) 0.0004 M, concentration(2-trans-Dodecenoyl-CoA) 0 to 0.0002 M, Vmax 266.7 mol s^-1 mol^-1
Homo sapiens: enoyl-CoA hydratase (EC 4.2.1.17), ECHS1 (P30084). Source: Purification and properties of human D-3-hydroxyacyl-CoA dehydratase: medium-chain enoyl-CoA hydratase is D-3-hydroxyacyl-CoA dehydratase (PMID 8902629).
  - reverse direction; tissue liver; rate law Michaelis-Menten; pH 7.5, 30 °C; Km(2-trans-Dodecenoyl-CoA) 5e-06 M, Vmax 0.0035 mol s^-1 g^-1, concentration(2-trans-Dodecenoyl-CoA) 0 to 0.0001 M

Reaction: (S)-3-Hydroxydodecanoyl-CoA <-> H2O + 2-trans-Dodecenoyl-CoA (SABIO-RK)